Curated chemical-gene interactions, Comparative Toxicogenomics Database
Organism: Trematomus bernacchii

The compound results in increased expression of protein:
- CYP1A1 (PMID 16117125)

The compound results in decreased activity of protein:
- GSR (PMID 16117125)

Interactions in context:
- [Cadmium co-treated with the compound] results in increased activity of CAT protein (PMID 16117125)
- Cadmium inhibits the reaction [the compound results in increased expression of CYP1A1 protein] (PMID 16117125)

Effects on cell and tissue processes:
- [Cadmium co-treated with the compound] results in increased glutathione biosynthetic process, in Liver (PMID 16117125)
- [Cadmium co-treated with the compound] results in increased glutathione peroxidase activity, in Liver (PMID 16117125)
- [Cadmium co-treated with the compound] results in increased glutathione transferase activity, in Liver (PMID 16117125)
- the compound affects glutathione transferase activity, in Liver (PMID 16117125)

Compound: Tetrachlorodibenzodioxin (MeSH D013749)
